Curated chemical-gene interactions, Comparative Toxicogenomics Database
Organism: Uraba lugens

Effects on cell and tissue processes:
- [the compound results in increased sensory perception of chemical stimulus] which results in increased positive regulation of neuronal action potential, in Sensilla, Olfactory Receptor Neurons (PMID 25937382)
- the compound results in increased sensory perception of chemical stimulus, in Sensilla, Olfactory Receptor Neurons (PMID 25937382)

Compound: methyl benzoate (MeSH C044605)
